Organism: Homo sapiens
Source: PhosphoSitePlus regulatory sites

Modified sites with a known effect (5):
- K98 acetylation: LENDGPVkKKVKKVQ | function: intracellular localization | PMID 32900932
- K99 acetylation: ENDGPVKkKVKKVQQ | function: intracellular localization | PMID 32900932
- K103 acetylation: PVKKKVKkVQQKEGG | function: intracellular localization | PMID 32900932
- K122 acetylation: MSGNSEPkKCLRTRN | function: intracellular localization | PMID 32900932
- K123 acetylation: SGNSEPKkCLRTRNV | function: intracellular localization | PMID 32900932

Protein: MSH3 (mutS homolog 3)
Protein type: DNA repair, damage
UniProt: P20585
